thymidylyl-(3'-5')-thymidylate (in DNA) (cpd23037) in ModelSEED biochemistry

formula C20H24N4O18P3R2, charge -3; SMILES *OP(=O)([O-])OC[C@H]1O[C@@H](n2cc(C)c(=O)[nH]c2=O)C[C@@H]1OP(=O)([O-])OC[C@H]1O[C@@H](n2cc(C)c(=O)[nH]c2=O)C[C@@H]1OP(=O)([O-])O*

Synonyms: two adjacent thymidines in DNA

MetaCyc CPD-11643

Formed in:
- (5R)-5,6-dihydro-5-(thymidin-7-yl)thymidine (in DNA) <=> thymidylyl-(3'-5')-thymidylate (in DNA) (rxn21352, EC 4.1.99.14)
- hn + a thymine-thymine (6-4) photoproduct in DNA <=> thymidylyl-(3'-5')-thymidylate (in DNA) (rxn41365)
- hn + a dimer of adjacent thymidines in DNA <=> thymidylyl-(3'-5')-thymidylate (in DNA) (rxn42424)